# ubiquitin specific peptidase 30
Class: enzyme
Family: C19: Ubiquitin-specific protease
Genes: human USP30; mouse Usp30; rat Usp30

Ligands:
FT385 (inhibitor, irreversible inhibition; pIC50 8.8; human; PMID 32636217)
MF-094 (inhibitor, inhibition; pIC50 6.9; human; PMID 29935771)
MTX325 (inhibitor, feedback inhibition; pIC50 7.6; human; PMID 40325251)
USP30-I-1 (inhibitor, irreversible inhibition; pIC50 7.0; human; PMID 39804742)